Organism: Homo sapiens

Regulation collected from pathway and interaction resources:
AR (Androgen receptor) regulates transcription of [this gene product] [HTRIdb; PMID 20610535]
FOXP3 (Forkhead box protein P3) regulates transcription of [this gene product] [HTRIdb; PMID 20554955]

Intercellular roles and location: intracellular

Target: BDH2
Identifier: Q9BUT1
Protein name: Dehydrogenase/reductase SDR family member 6